Organism: Homo sapiens
Source: CollecTRI2
Regulator class: candidate transcription cofactor
Content: signed links from curated resources and from text mining of abstracts (ExTRI2); counts in brackets are statements of an increase or a decrease

Activated targets (42):
- ADCY8 (adenylate cyclase 8): ExTRI2 (2 up, 0 down); PMID 23389926
- AFP (alpha fetoprotein): ExTRI2; PMID 24825433
- ARHGEF7 (Rho guanine nucleotide exchange factor 7): ExTRI2; PMID 21107644
- ATG7 (autophagy related 7): ExTRI2; PMID 23447692
- BCL2 (BCL2 apoptosis regulator): ExTRI2; PMID 19100722
- CDK4 (cyclin dependent kinase 4): ExTRI2 (2 up, 0 down); PMID 14754892
- CDKN1A (cyclin dependent kinase inhibitor 1A): ExTRI2; PMID 24825433
- CREB1 (cAMP responsive element binding protein 1): ExTRI2 (2 up, 1 down); PMID 18508907, 25915125, 33342045, 16105844
- CYP11B2 (cytochrome P450 family 11 subfamily B member 2): ExTRI2 (5 up, 0 down); PMID 17938379, 12193581, 21106862, 21249615
- CYP1A1 (cytochrome P450 family 1 subfamily A member 1): ExTRI2 (3 up, 0 down); PMID 18089838, 18755850
- DNM1L (dynamin 1L): ExTRI2; PMID 18695047
- ENAH (ENAH actin regulator): ExTRI2; PMID 24825433
- ERVW-1 (endogenous retrovirus group W member 1, envelope): ExTRI2, GOA (2 up, 1 down); PMID 23867755
- GJA1 (gap junction protein alpha 1): ExTRI2; PMID 36094721
- HDAC5 (histone deacetylase 5): GOA
- HDAC7 (histone deacetylase 7): ExTRI2; PMID 16956611
- HMGB1 (high mobility group box 1): ExTRI2 (3 up, 0 down); PMID 21372190
- HSD3B2 (hydroxy-delta-5-steroid dehydrogenase, 3 beta- and steroid delta-isomerase 2): ExTRI2; PMID 26647388
- IFNB1 (interferon beta 1): ExTRI2; PMID 23091438
- IL10 (interleukin 10): ExTRI2 (6 up, 0 down); PMID 21372190
- IL6 (interleukin 6): ExTRI2 (2 up, 0 down); PMID 31314855, 21372190
- INSL3 (insulin like 3): ExTRI2; PMID 26647388
- KPNA2 (karyopherin subunit alpha 2): ExTRI2; PMID 24825433
- MAP2K6 (mitogen-activated protein kinase kinase 6): ExTRI2; PMID 24825433
- MAPK1 (mitogen-activated protein kinase 1): ExTRI2; PMID 15150258, 16772171
- MCU (mitochondrial calcium uniporter): ExTRI2 (4 up, 0 down); PMID 35167328
- MEF2A (myocyte enhancer factor 2A): ExTRI2 (2 up, 0 down); PMID 17179159, 22467310
- NR4A1 (nuclear receptor subfamily 4 group A member 1): ExTRI2 (3 up, 0 down); PMID 24694307, 18835829, 26647388
- PINK1 (PTEN induced kinase 1): ExTRI2; PMID 28615325
- PPARG (peroxisome proliferator activated receptor gamma): ExTRI2; PMID 33238205
- RAC1 (Rac family small GTPase 1): ExTRI2; PMID 31576007
- SFRP4 (secreted frizzled related protein 4): ExTRI2; PMID 24825433
- SIK1 (salt inducible kinase 1): ExTRI2; PMID 22467310
- SLC4A3 (solute carrier family 4 member 3): ExTRI2; PMID 24825433
- SLC8A1 (solute carrier family 8 member A1): ExTRI2; PMID 21931829
- SSTR5 (somatostatin receptor 5): ExTRI2; PMID 24825433
- STAR (steroidogenic acute regulatory protein): ExTRI2 (2 up, 0 down); PMID 36361957, 26647388
- TNF (tumor necrosis factor): ExTRI2; PMID 28077321, 21372190
- TSHB (thyroid stimulating hormone subunit beta): ExTRI2; PMID 24825433
- UBE2C (ubiquitin conjugating enzyme E2 C): ExTRI2; PMID 24825433
- WIPI1 (WD repeat domain, phosphoinositide interacting 1): ExTRI2; PMID 21896713
- WNT2 (Wnt family member 2): ExTRI2; PMID 22534176

Repressed targets (2):
- NOS1 (nitric oxide synthase 1): ExTRI2; PMID 15251453, 10400690
- GCM1 (GCM transcription factor 1): ExTRI2 (1 up, 2 down); PMID 23867755, 21791615

Targets with no sign in the literature, given a positive sign by the database's default rules (21):
- ATF1 (activating transcription factor 1): ExTRI2; PMID 33342045
- ATP2A2 (ATPase sarcoplasmic/endoplasmic reticulum Ca2+ transporting 2): ExTRI2; PMID 21931829
- ATP6AP1 (ATPase H+ transporting accessory protein 1): ExTRI2; PMID 1377674
- CALM1 (calmodulin 1): ExTRI2; PMID 33342045
- CALM2 (calmodulin 2): ExTRI2; PMID 33342045
- CALM3 (calmodulin 3): ExTRI2; PMID 33342045
- CFTR (CF transmembrane conductance regulator): ExTRI2; PMID 23389926
- EIF4G3 (eukaryotic translation initiation factor 4 gamma 3): ExTRI2; PMID 14507913
- FBXL12 (F-box and leucine rich repeat protein 12): ExTRI2; PMID 33342045
- GAPDH (glyceraldehyde-3-phosphate dehydrogenase): ExTRI2; PMID 33342045
- HDAC4 (histone deacetylase 4): ExTRI2; PMID 17179159
- HSPB1 (heat shock protein family B (small) member 1): ExTRI2; PMID 12538590
- MAPK14 (mitogen-activated protein kinase 14): ExTRI2; PMID 21372190
- MEF2C (myocyte enhancer factor 2C): ExTRI2; PMID 24694307
- NOS3 (nitric oxide synthase 3): ExTRI2; PMID 33342045
- NUMB (NUMB endocytic adaptor protein): ExTRI2; PMID 16105844
- PPM1F (protein phosphatase, Mg2+/Mn2+ dependent 1F): ExTRI2; PMID 33342045
- PPM1H (protein phosphatase, Mg2+/Mn2+ dependent 1H): ExTRI2; PMID 32600616
- SLC4A2 (solute carrier family 4 member 2): ExTRI2; PMID 23389926
- SYN1 (synapsin I): ExTRI2; PMID 33342045, 16105844
- TCP1 (t-complex 1): ExTRI2; PMID 22621903

Regulator: CAMK1 (calcium/calmodulin dependent protein kinase I)
